# Receptor-type tyrosine-protein phosphatase epsilon (gene PTPRE, UniProt P23469, HMDBP08942, locus 10q26); also called Protein-tyrosine phosphatase epsilon, R-PTP-epsilon

Organism: Homo sapiens
Type: enzyme
EC: 3.1.3.48
Location: Isoform 3:Cytoplasm
General function: Involved in phosphatase activity
Specific function: Isoform 1 plays a critical role in signaling transduction pathways and phosphoprotein network topology in red blood cells. May play a role in osteoclast formation and function (By similarity). Isoform 2 acts as a negative regulator of insulin receptor (IR) signaling in skeletal muscle. Regulates insulin-induced tyrosine phosphorylation of insulin receptor (IR) and insulin receptor substrate 1 (IRS-1), phosphorylation of protein kinase B and glycogen synthase kinase-3 and insulin induced stimulation of glucose uptake (By similarity). Isoform 1 and isoform 2 act as a negative regulator of FceRI-mediated signal transduction leading to cytokine production and degranulation, most likely by acting at the level of SYK to affect downstream events such as phosphorylation of SLP76 and LAT and mobilization of Ca(2+) (By similarity).
Domains: Y_phosphatase (PF00102)

## Reactions
Protein tyrosine phosphate + Water = protein tyrosine + Phosphate (experimental data)

## Associated metabolites
Phosphate; Water

## Gene Ontology
Biological process: protein phosphorylation; negative regulation of insulin receptor signaling pathway; transmembrane receptor protein tyrosine phosphatase signaling pathway; regulation of mast cell activation
Cellular component: integral to membrane; cytoplasm; plasma membrane; nucleus; intermediate filament cytoskeleton
Function: phosphatase activity; phosphoprotein phosphatase activity; phosphoric ester hydrolase activity; hydrolase activity; protein tyrosine phosphatase activity; catalytic activity; hydrolase activity, acting on ester bonds
Molecular function: transmembrane receptor protein tyrosine phosphatase activity
Process: phosphorylation; protein amino acid dephosphorylation; dephosphorylation; phosphate metabolic process; phosphorus metabolic process; protein amino acid phosphorylation; cellular metabolic process; metabolic process

## References
PMID 15489334, PMID 19690332, PMID 15164054, PMID 19534553, PMID 2170109, PMID 19167335, PMID 12121439, PMID 8618876, PMID 8610169, PMID 9914474, PMID 10980613